DDB_G0284825
Dictyostelium discoideum, Gene Ontology annotations (dictyBase)

Regulator gene: RapGAP/RanGAP domain-containing protein

Regulated targets (3):
- rasB (P32252), Ras GTPase: target of GTPase activator activity, direct assay, PMID 38888895
- rasG (P15064), Ras GTPase: target of GTPase activator activity, direct assay, PMID 38888895
- rasD (P03967), Ras GTPase: target of GTPase activator activity, direct assay, PMID 38888895
